Compound: 4-Hydroxydihydrocinnamaldehyde
KEGG compound C16706
Also called: 3-(p-Hydroxyphenyl)propanal

[Properties]
- Formula: C9H10O2
- Exact mass: 150.0681
- Mol weight: 150.17

[Reactions]
- Dopamine + 4-Hydroxydihydrocinnamaldehyde <=> (S)-Autumnaline (R08447)

[Pathways]
- Isoquinoline alkaloid biosynthesis (map00950)
- Biosynthesis of alkaloids derived from shikimate pathway (map01063)

[Cross-references]
- PubChem: 96023230
- ChEBI: 80671
- NIKKAJI: J1.334.121D
